tRNA-with-uridine-54 (cpd28595) in ModelSEED biochemistry

formula C9H10N2O12P2R2, charge -2; SMILES *OP(=O)([O-])OC[C@H]1O[C@@H](n2ccc(=O)[nH]c2=O)[C@H](O)[C@@H]1OP(=O)([O-])O*

Synonyms: a tRNA containing uridine at position 54; a tRNA uridine54; a uridine54 in tRNA

MetaCyc tRNA-with-uridine-54

Consumed in:
- 5-10-Methylenetetrahydrofolate + FADH2 + tRNA-with-uridine-54 <=> FAD + Tetrahydrofolate + tRNA-with-ribothymidine-54 (rxn17435, EC 2.1.1.74)
- tRNA-with-uridine-54 <=> tRNA-pseudouridine-54 (rxn22953, EC 5.4.99.-)
- S-Adenosyl-L-methionine + tRNA-with-uridine-54 <=> S-Adenosyl-homocysteine + H+ + tRNA-containing-5Me-uridine54 (rxn27392, EC 2.1.1.35)